A compound

Properties:
  Formula: C12H25N3O6
  Exact mass: 307.1743
  Mol weight: 307.34

Reactions:
  this compound + Oxygen <=> 6'-Oxolividamine + Hydrogen peroxide (R11273, EC 1.1.3.-)
  4'-Oxolividamine + NADPH + H+ <=> this compound + NADP+ (R11276, EC 1.1.1.-)

Pathways:
  Neomycin, kanamycin and gentamicin biosynthesis (map00524)
  Biosynthesis of secondary metabolites (map01110)

Name of this compound: Lividamine
KEGG compound C21255

Cross-references:
  PubChem: 315661354
